Duodenal cancer cells
Organism: Homo sapiens
Source: Vesiclepedia, tissue

Members (94):
2, A2M, ACIN1, ACTB, ALB, ALDOA, ANXA1, C3, C4A, C4B, CCN1, CCN2, CFL1, CLEC3B, CLTA, CLTC, COL3A1, COL5A2, CXADR, DKK1, EHD4, ENO1, F2, F5, FGF20, FLNA, FN1, GAPDH, GCG, GSN, H1-4, H4C4, HBA2, HBB, HMGB1, HMGB3, HNRNPA3, HNRNPC, HSP90AB1, HSPA8, ILF3, ITGAV, KRT1, KRT10, KRT2, KRT9, MMRN1, MYH10, MYH9, NACA
NPM1, OLFML3, PA2G4, PABPC1, PARP1, PDCD6IP, PKM, RAN, RBBP4, RBM3, RPL10, RPL11, RPL14, RPL15, RPL18, RPL22, RPL22L1, RPL27, RPL27A, RPL36, RPL8, RPS11, RPS18, RPS2, RPS23, RPS27, RPS3, RPS8, SDCBP, SH3GL1, SNRNP70, SNRPD1, SNRPD3, TEX15, TFRC, THBS1, TMSB10, TUBA1B, TUBB, TUBB2B, VCP, VTN, YBX1, ZC3H10